Naringenin (cpd27666) in ModelSEED biochemistry

formula C15H12O5, charge 0, mass 272.0; SMILES O=C1CC(c2ccc(O)cc2)Oc2cc(O)cc(O)c21; InChIKey FTVWIRXFELQLPI-UHFFFAOYSA-N

Synonyms: 4',5,7-trihydroxyflavan-4-one; 5,7,4'-trihydroxyflavone

MetaCyc Naringenin

Formed in:
- Isosalipurpol => Naringenin (rxn19170, EC 5.5.1.6)
Consumed in:
- NADPH + O2 + H+ + Naringenin => H2O + NADP + 2-Hydroxy-2,3-dihydrogenistein (rxn23710, EC 1.14.13.-)
- NADPH + O2 + Naringenin => 2 H2O + NADP + Apigenin (rxn24347)
- NADPH + O2 + H+ + Naringenin => H2O + NADP + Eriodictyol (rxn24348, EC 1.14.13.21)
- O2 + 2-Oxoglutarate + Naringenin => H2O + CO2 + Succinate + H+ + Apigenin (rxn24378, EC 1.14.11.22)
- S-Adenosyl-L-methionine + Naringenin <=> S-Adenosyl-homocysteine + H+ + Isosakuranetin (rxn24435, EC 2.1.1.231)
- 2 NADPH + 2 O2 + 2 H+ + Naringenin => 2 H2O + 2 NADP + Dihydrotricetin (rxn37759, EC 1.14.13.88)